Trans-cinnamate biosynthesis: steps and enzymes across species

Class: Phenylpropanoid metabolism. Curated in 50 organisms.

Members:
- 4-coumarate:CoA ligase 1 (EC 6.2.1.12, 6.2.1.-, 6.2.1.25), 1 protein: (E)-4-coumarate + ATP + CoA = (E)-4-coumaroyl-CoA + AMP + diphosphate; (E)-caffeate + ATP + CoA = (E)-caffeoyl-CoA + AMP + diphosphate; benzoate + ATP + CoA = benzoyl-CoA + AMP + diphosphate; (E)-cinnamate + ATP + CoA = (E)-cinnamoyl-CoA + AMP + diphosphate; (E)-ferulate + ATP + CoA = (E)-feruloyl-CoA + AMP + diphosphate
- Trans-cinnamate:CoA ligase, peroxisomal (EC 6.2.1.-, 6.2.1.12), 1 protein: (E)-4-coumarate + ATP + CoA = (E)-4-coumaroyl-CoA + AMP + diphosphate; (E)-caffeate + ATP + CoA = (E)-caffeoyl-CoA + AMP + diphosphate; (E)-cinnamate + ATP + CoA = (E)-cinnamoyl-CoA + AMP + diphosphate

Sub-pathway: trans-cinnamate from L-phenylalanine
Step 1 of 1:
- Phenylalanine ammonia-lyase (EC 4.3.1.24), 34 proteins: L-phenylalanine = (E)-cinnamate + NH4(+)
- Phenylalanine ammonia-lyase 1 (EC 4.3.1.24), 12 proteins: L-phenylalanine = (E)-cinnamate + NH4(+)
- Phenylalanine ammonia-lyase 2 (EC 4.3.1.24), 8 proteins: L-phenylalanine = (E)-cinnamate + NH4(+)
- Phenylalanine ammonia-lyase 3 (EC 4.3.1.24), 2 proteins: L-phenylalanine = (E)-cinnamate + NH4(+)
- Phenylalanine/tyrosine ammonia-lyase (EC 4.3.1.25), 2 proteins: L-phenylalanine = (E)-cinnamate + NH4(+); L-tyrosine = (E)-4-coumarate + NH4(+)
- Phenylalanine aminomutase (L-beta-phenylalanine forming) (EC 5.4.3.10, 4.3.1.24), 2 proteins: L-phenylalanine = (3R)-beta-phenylalanine; L-phenylalanine = (E)-cinnamate + NH4(+)
- Aromatic ammonia-lyase (EC 4.3.1.-), 1 protein: L-phenylalanine = (E)-cinnamate + NH4(+); L-tyrosine = (E)-4-coumarate + NH4(+); 3,4-dimethoxy-L-phenylalanine = 3,4-dimethoxy-(E)-cinnamate + NH4(+)
- Phenylalanine ammonia-lyase 4 (EC 4.3.1.24), 1 protein: L-phenylalanine = (E)-cinnamate + NH4(+)
- Phenylalanine/tyrosine ammonia-lyase 1 (EC 4.3.1.25), 1 protein: L-tyrosine = (E)-4-coumarate + NH4(+); L-phenylalanine = (E)-cinnamate + NH4(+)
- Phenylalanine ammonia-lyase class 1 (EC 4.3.1.24), 1 protein: L-phenylalanine = (E)-cinnamate + NH4(+)
- Phenylalanine ammonia-lyase class 2 (EC 4.3.1.24), 1 protein: L-phenylalanine = (E)-cinnamate + NH4(+)
- Phenylalanine ammonia-lyase class 3 (EC 4.3.1.24), 1 protein: L-phenylalanine = (E)-cinnamate + NH4(+)
- Phenylalanine ammonia-lyase G1 (EC 4.3.1.24), 1 protein: L-phenylalanine = (E)-cinnamate + NH4(+)
- Phenylalanine ammonia-lyase G2B (EC 4.3.1.24), 1 protein: L-phenylalanine = (E)-cinnamate + NH4(+)
- Phenylalanine ammonia-lyase G4 (EC 4.3.1.24), 1 protein: L-phenylalanine = (E)-cinnamate + NH4(+)
